Possible Homo sapiens genes, matched automatically to the figure's text: SLCO1A2, MT-CYB, BFSP2, MT-CO1, FES, PC

Caption: The photosynthesis pathway map for Skeletonema dohrnii during the changes of temperature and silicate (HTHS vs. HTLS). The down-regulated proteins were shown in light green color boxes and up-regulated proteins are given in red color. The comprehensive information of all the regulated proteins associated with photosynthesis metabolism are given in , . This image is obtained from KEGG website (http://www.kegg.jp/kegg/kegg1.html) with copy right permission.
Paper: Quantitative Proteomic Profiling of Marine Diatom Skeletonema dohrnii in Response to Temperature and Silicate Induced Environmental Stress. Satheeswaran Thangaraj, et al. Front Microbiol. 2020;11:554832. PMC7841394, F6
Pathway figure: Photosynthesis pathway map for Skeletonema dohrnii during the changes of temperature and silicate (HTHS vs
